DPYSL3 (dihydropyrimidinase like 3)
Homo sapiens, PhosphoSitePlus regulatory sites

Protein type: Hydrolase
UniProt: Q14195

Modified sites with a known effect (5):
- K374 sumoylation: DKAVATGkMDENQFV | function: molecular association, regulation | process: cell growth, induced | protein binding: CACNA1C (disrupted) | note: deSUMOylation of CRMP4 further promotes the neurite growth of cortical neurons, deSUMOylation of CRMP4 promotes thermal pain sensitivity in rats. | PMID 34645092
- T509 phosphorylation: PVFDLTTtPKGGTPA | process: carcinogenesis, induced | PMID 30154149
- T514 phosphorylation: TTTPKGGtPAGSARG | process: carcinogenesis, induced | PMID 30154149
- S518 phosphorylation: KGGTPAGsARGSPTR | process: carcinogenesis, induced | PMID 30154149
- S522 phosphorylation: PAGSARGsPTRPNPP | process: cell motility, altered | note: increases axon length | PMID 16611631
